MNXR169310: reaction in the MetaNetX namespace

Reaction: CMP (MNXM1103302) + N-acetyl-alpha-neuraminosyl-(2->8)-N-acetyl-alpha-neuraminosyl-(2->3)-beta-D-galactosyl-(1<->1')-ceramide (MNXM163294) + H(+) (MNXM1) = CMP-N-acetyl-beta-neuraminate (MNXM1103953) + N-acetyl-alpha-neuraminosyl-(2->3)-beta-D-galactosyl-(1<->1')-ceramide (MNXM729038)
Mass and charge balanced.
Compounds:
- CMP (MNXM1103302; chebi:60377), C9H12N3O8P, charge -2, SMILES NC1=NC(=O)N([C@@H]2O[C@H](COP(=O)([O-])[O-])[C@@H](O)[C@H]2O)C=C1
- N-acetyl-alpha-neuraminosyl-(2->8)-N-acetyl-alpha-neuraminosyl-(2->3)-beta-D-galactosyl-(1<->1')-ceramide (MNXM163294; chebi:90859), C32H49N3O24*2, charge -2, SMILES [*]C(=O)N[C@@H](CO[C@@H]1O[C@H](CO)[C@H](O)[C@H](O[C@]2(C(=O)[O-])C[C@H](O)[C@@H](NC(C)=O)[C@H]([C@H](O)[C@@H](CO)O[C@]3(C(=O)[O-])C[C@H](O)[C@@H](NC(C)=O)[C@H]([C@H](O)[C@H](O)CO)O3)O2)[C@H]1O)[C@@H]([*])O
- H(+) (MNXM1; mnx:PROTON), H, charge 1, SMILES [H+]
- CMP-N-acetyl-beta-neuraminate (MNXM1103953; chebi:57812), C20H29N4O16P, charge -2, SMILES CC(=O)N[C@H]1[C@H]([C@H](O)[C@H](O)CO)O[C@](OP(=O)([O-])OC[C@H]2O[C@@H](N3C=CC(N)=NC3=O)[C@H](O)[C@@H]2O)(C(=O)[O-])C[C@@H]1O
- N-acetyl-alpha-neuraminosyl-(2->3)-beta-D-galactosyl-(1<->1')-ceramide (MNXM729038; chebi:82643), C21H33N2O16*2, charge -1, SMILES [*]C(=O)N[C@@H](CO[C@@H]1O[C@H](CO)[C@H](O)[C@H](O[C@]2(C(=O)[O-])C[C@H](O)[C@@H](NC(C)=O)[C@H]([C@H](O)[C@H](O)CO)O2)[C@H]1O)[C@@H]([*])O

The same reaction in each source database:
- Rhea 48928: N-acetyl-alpha-neuraminosyl-(2->3)-beta-D-galactosyl-(1<->1')-ceramide + CMP-N-acetyl-beta-neuraminate = N-acetyl-alpha-neuraminosyl-(2->8)-N-acetyl-alpha-neuraminosyl-(2->3)-beta-D-galactosyl-(1<->1')-ceramide + CMP + H(+)
